Organism: Homo sapiens
Source: Almen2009, classes

Members (10):
SEMA4A, SEMA4C, SEMA4D, SEMA4F, SEMA4G, SEMA5A, SEMA6A, SEMA6B, SEMA6C, SEMA6D

Category: Ligand;Semaphorins